A mathematical model

Compartments: lung compartment ; gut lumen compartment (size 1) ; intestinal tissue compartment ; plasma compartment ; red blood cell compartment ; metallothionein compartment (size 1); liver compartment ; kidney compartment ; rest of body compartment ; feces compartment (size 1) ; urine compartment 

Species
- amount in lung: symbol LUNG; in lung compartment; initial 0
- amount in lumen: symbol GUT_LUMEN; in gut lumen compartment; initial 0
- amount in intestinal tissue: symbol INTESTINE_TISSUE; in intestinal tissue compartment; initial 0
- amount in plasma: symbol PLASMA; in plasma compartment; initial 0
- amount in red blood cells: symbol RBC; in red blood cell compartment; initial 0
- amount in metallothionein: symbol META; in metallothionein compartment; initial 0
- amount in liver: symbol LIVER; in liver compartment; initial 0
- amount in kidney: symbol KIDNEY; in kidney compartment; initial 0
- amount in restbody: symbol OTHER; in rest of body compartment; initial 0
- cumulative amount in feces: symbol FECES; in feces compartment; initial 0
- cumulative amount in urine: symbol URINE; in urine compartment; initial 0

Reactions
1. _J0: amount in lung <=> amount in lumen
   rate = k4 * LUNG
2. _J1: amount in lung <=> amount in metallothionein
   rate = uptakeMT_Lung
3. _J2: amount in lung <=> amount in plasma
   rate = uptakePlasma_Lung
4. _J3: amount in lumen <=> amount in intestinal tissue
   rate = k5 * kabs * GUT_LUMEN
5. _J4: amount in lumen <=> cumulative amount in feces
   rate = (1 - k5) * kabs * GUT_LUMEN
6. _J5: amount in intestinal tissue <=> amount in metallothionein
   rate = uptakeMT_GI
7. _J6: amount in intestinal tissue <=> amount in plasma
   rate = uptakePlasma_GI
8. _J7: amount in plasma <=> amount in restbody
   rate = k9 * PLASMA
9. _J8: amount in restbody <=> amount in plasma
   rate = k10 * OTHER
10. _J9: amount in plasma <=> cumulative amount in feces
   rate = k11 * PLASMA
11. _J10: amount in plasma <=> amount in liver
   rate = k12 * PLASMA
12. _J11: amount in liver <=> amount in plasma
   rate = k13 * LIVER
13. _J12: amount in liver <=> amount in metallothionein
   rate = k14 * LIVER
14. _J13: amount in liver <=> cumulative amount in feces
   rate = k15 * LIVER
15. _J14: amount in plasma <=> amount in red blood cells
   rate = kx * PLASMA
16. _J15: amount in red blood cells <=> amount in metallothionein
   rate = k16 * RBC
17. _J16: amount in metallothionein <=> amount in kidney
   rate = k_MT_out * k17x * META
18. _J17: amount in metallothionein <=> cumulative amount in urine
   rate = k_MT_out * k17b * META
19. _J18: amount in kidney <=> amount in plasma
   rate = k18 * KIDNEY
20. _J19: amount in kidney <=> cumulative amount in urine
   rate = k19x * KIDNEY

Rules and equations
- LungComp = vlungs
- IntestineTissueComp = vintestine
- PlasmaComp = vp
- RBCComp = vrbc
- LiverComp = vl
- KidneyComp = vk
- OtherComp = vother
- UrineComp = Vurine
- Age = AgeInit + time / 365
- BWNominal = {BW_male_lifetime(AgeRef * 12) if sex = 1; otherwise BW_female_lifetime(AgeRef * 12)}
- Delta_BW = {1 + (BWRef / BWNominal - 1) * Age / 3 if Age <= 3; otherwise BWRef / BWNominal}
- wbw = Delta_BW * {BW_male_lifetime(Age * 12) if sex = 1; otherwise BW_female_lifetime(Age * 12)}
- hct = {0.359 if Age <= 2; 1.12815e-06 * Age^3 - 0.000172362 * Age^2 + 0.00815264 * Age + 0.327363 if Age < 18; otherwise 0.424845}
- vb = {{((-0.027) * Age + 0.077) * wbw if Age < 1; otherwise 0.0761 / (1 + exp((-0.683) * Age + 0.946)) * wbw} if sex = 1; otherwise {((-0.0273) * Age + 0.0771) * wbw if Age < 1; (3.28e-05 * Age^3 - 0.00121 * Age^2 + 0.0124 * Age + 0.0386) * wbw if Age < 14.0197; otherwise 0.065 * wbw}}
- vp = (1 - hct) * vb
- vrbc = hct * vb
- vk = {{(0.0042 + (0.00767 - 0.0042) * exp((-0.206) * Age)) * wbw if Age <= 79; otherwise (0.0042 + 2.96907e-10) * wbw} if sex = 1; otherwise {(0.0046 + (0.00709 - 0.0046) * exp((-0.221) * Age)) * wbw if Age <= 79; otherwise (0.0046 + 6.51406e-11) * wbw}}
- vlungs = {0.0068 * wbw if sex = 1; otherwise 0.007 * wbw}
- vintestine = {{((-8.2562e-05) * Age^2 + 0.0013523 * Age + 0.01293) * wbw if Age < 16; otherwise 0.014 * wbw} if sex = 1; otherwise {((-7.421e-05) * Age^2 + 0.001276 * Age + 0.01298) * wbw if Age < 14.4533; otherwise 0.016 * wbw}}
- vl = {{(0.0247 + (0.0409 - 0.0247) * exp((-0.218) * Age)) * wbw if Age <= 79; otherwise (0.0247 + 5.3715e-10) * wbw} if sex = 1; otherwise {(0.0233 + (0.038 - 0.0233) * exp((-0.122) * Age)) * wbw if Age <= 79; otherwise (0.0233 + 9.58489e-07) * wbw}}
- vother = wbw / rho_body - (vk + vb + vl + vintestine + vlungs)
- ucr = {(0.032 + 0.02098 * Age + 0.009104 * Age^2 - 0.000455 * Age^3 + 7.578e-06 * Age^4 - 4.232e-08 * Age^5) * Delta_creat if Age <= 70; otherwise 0.865756 * Delta_creat}
- Vurine = 0.0294 * wbw
- k5 = {k5_h if sex = 1; otherwise k5_f}
- k19x = {k19 if Age <= 30; otherwise k19 + k21 * (Age - 30)}
- k17_decline = k17 - k17 / 3 * (Age - 30) / 50
- k17x = {k17 if Age <= 30; 0 if k17_decline < 0; otherwise k17_decline}
- k17b = 1 - k17x
- uptakeTotal_Lung = k3 * LUNG
- uptakeTotal_GI = k6 * INTESTINE_TISSUE
- uptakeTotal = uptakeTotal_Lung + uptakeTotal_GI
- uptakeMT = k7 * uptakeTotal + (k8 - k7 * uptakeTotal) / (1 + exp((k8 - k7 * uptakeTotal) / (uptakeMT_smoothing_fraction * k8)))
- uptakePlasma = uptakeTotal - uptakeMT
- uptakeMT_Lung = {0 if uptakeTotal <= 0; otherwise uptakeMT * uptakeTotal_Lung / uptakeTotal}
- uptakeMT_GI = {0 if uptakeTotal <= 0; otherwise uptakeMT * uptakeTotal_GI / uptakeTotal}
- uptakePlasma_Lung = uptakeTotal_Lung - uptakeMT_Lung
- uptakePlasma_GI = uptakeTotal_GI - uptakeMT_GI
- BLOOD = RBC + k20 * (PLASMA + META)
- CBLOOD = BLOOD / vb
- ur = k_MT_out * k17b * META + k19x * KIDNEY
- ucdcr = ur / ucr

Functions
- BW_male_lifetime(mval) = {3.93843 + 0.75182 * mval - 0.0202379 * mval^2 + 0.000292168 * mval^3 - 2.06762e-06 * mval^4 + 8.469e-09 * mval^5 - 2.18843e-11 * mval^6 + 3.69978e-14 * mval^7 - 4.09908e-17 * mval^8 + 2.8748e-20 * mval^9 - 1.15973e-23 * mval^10 + 2.0526e-27 * mval^11 if mval <= 79 * 12; otherwise 76}
- BW_female_lifetime(mval) = {3.9324 + 0.686646 * mval - 0.0194991 * mval^2 + 0.00031311 * mval^3 - 2.46665e-06 * mval^4 + 1.11322e-08 * mval^5 - 3.1314e-11 * mval^6 + 5.69374e-14 * mval^7 - 6.70695e-17 * mval^8 + 4.94786e-20 * mval^9 - 2.07925e-23 * mval^10 + 3.80037e-27 * mval^11 if mval <= 79 * 12; otherwise 68}

Parameters
k3 (first-order transfer rate constant from lung to total systemic uptake) = 0.05 86400*second^-1; k4 (first-order transfer rate constant from lung to GI) = 0.005 86400*second^-1; kabs (first-order absorption rate constant) = 1 86400*second^-1; k5_h (fraction of absorbed Cd in gut transferred to intestine in males) = 0.05 dimensionless; k5_f (fraction of absorbed Cd in gut transferred to intestine in females) = 0.1 dimensionless; k6 (first-order transfer rate constant from intestine to total systemic uptake) = 0.05 86400*second^-1; k7 (fraction of total systemic Cd uptake to the metallothionein) = 0.25 dimensionless; k8 (maximum Cd flux into the metallothionein) = 1 10^-6 gram 86400*second^-1; k_MT_out (first-order turnover rate constant for MT-bound Cd) = 1 86400*second^-1; k9 (kinetic constant rate plasma -> other tissues) = 0.44 86400*second^-1; k10 (kinetic constant rate other tissues -> plasma) = 0.00014 86400*second^-1; k11 (kinetic constant rate plasma -> feces) = 0.27 86400*second^-1
k12 (kinetic constant rate plasma -> liver) = 0.25 86400*second^-1; k13 (kinetic constant rate liver -> plasma) = 3e-05 86400*second^-1; k14 (kinetic constant rate liver -> MT pool) = 0.00016 86400*second^-1; k15 (kinetic constant rate liver -> feces) = 5e-05 86400*second^-1; kx (kinetic constant rate plasma -> RBC) = 0.04 86400*second^-1; k16 (kinetic constant rate RBC-> MT pool) = 0.012 86400*second^-1; k17 (fraction of MT-bound Cd removal to kidney) = 0.95 dimensionless; k18 (kinetic constant rate kidney -> plasma) = 1e-05 86400*second^-1; k19 (urine elimination rate constant) = 0.00014 86400*second^-1; k21 (age-dependent increase in kidney-to-urine elimination after age 30) = 1.1e-06 31557600*second^-1; k20 (fraction of PLASMA + META Cd amounts to calculated whole-blood Cd) = 0.1 dimensionless; AgeInit (age of the individual at start of simulation) = 30 31557600*second
AgeRef (reference age used for scaling of nominal body weight to reference body weight) = 30 31557600*second; sex (sex discrimination) = 2 dimensionless; BWRef (body weight of individual at reference age) = 85 10^3 gram; rho_body (body density) = 1 10^3 gram litre^-1; Delta_creat (individual multiplicative adjustment to predicted urine creatinine output) = 1 dimensionless; uptakeMT_smoothing_fraction (smoothing parameter for transition between proportional and capacity-limited MT uptake) = 0.01 dimensionless

This is pbk_cd_gastellu_2026_revised (SBML model, repository fair-pbk/pbk-cd-gastellu-2026).